cdk20 (ZFIN:ZDB-GENE-041212-84)
GO-CAM causal activity model. Organism: Danio rerio.

Annotated activities:
- cdk20 acts causally upstream of or within cilium assembly [mutant phenotype: PMID 20159594]